TPP regulon
Lactobacillus casei ATCC 334, RegPrecise 3

Biological process: Thiamine biosynthesis
Effector: Thiamine pyrophosphate
Regulator family: RF00059
Regulog: TPP - Lactobacillaceae
Regulator type: RNA regulatory element
Size: 9 genes in 2 operons
Method: comparative genomics reconstruction; positions are relative to the first gene's start codon

Regulated operons:
Operon thiT
  Element: AACCTTCACAAAGGG... at -141 (score 61.4)
  thiT (LSEI_1757): Core component YuaJ of predicted thiamin ECF transporter
Operon ykoE-ykoD-ykoC-tenA-thiW-thiM-thiE-thiD
  Element: AGAAACATTTGGGGT... at -245 (score 68.2)
  ykoE (LSEI_0294): Substrate-specific component YkoE of thiamin-regulated ECF transporter for HydroxyMethylPyrimidine
  ykoD (LSEI_0295): Duplicated ATPase component YkoD of energizing module of thiamin-regulated ECF transporter for HydroxyMethylPyrimidine
  ykoC (LSEI_0296): Transmembrane component YkoC of energizing module of thiamin-regulated ECF transporter for HydroxyMethylPyrimidine
  tenA (LSEI_0297): Thiaminase II (EC 3.5.99.2)
  thiW (LSEI_0298): Substrate-specific component ThiW of predicted thiazole ECF transporter
  thiM (LSEI_0299): Hydroxyethylthiazole kinase (EC 2.7.1.50)
  thiE (LSEI_0300): Thiamin-phosphate pyrophosphorylase (EC 2.5.1.3)
  thiD (LSEI_0301): Phosphomethylpyrimidine kinase (EC 2.7.4.7)
